Class: catalytic receptor

Ligands:
1. BMS-986260 (inhibitor, inhibition; pIC50 7.5; human; PMID 32071685)
2. compound 13d [PMID: 23639540] (inhibitor, inhibition; pIC50 6.5; human; PMID 23639540)
3. compound 13r [PMID: 23639540] (inhibitor, inhibition; pIC50 6.7; human; PMID 23639540)
4. galunisertib (inhibitor, inhibition; pIC50 7.1; human; PMID 29467918)
5. vactosertib (inhibitor, inhibition, selective; pIC50 7.9; human; PMID 24786585)

Target: activin A receptor type 1B
Family: Type I receptor serine/threonine kinases
Genes: human ACVR1B; mouse Acvr1b; rat Acvr1b